liquiritigenin
Rattus norvegicus, Comparative Toxicogenomics Database, MeSH C083152

Liquiritigenin results in increased expression of protein:
- Gclc, Gclm (PMID 29908794)

Interactions in context:
- liquiritigenin inhibits the reaction [Monocrotaline results in increased expression of CCL2 mRNA] (PMID 31589899)
- liquiritigenin inhibits the reaction [Monocrotaline results in decreased expression of GCLC mRNA] (PMID 29908794)
- liquiritigenin inhibits the reaction [Monocrotaline results in decreased expression of GCLM mRNA] (PMID 29908794)
- liquiritigenin inhibits the reaction [Monocrotaline results in increased activity of GPT protein] (PMID 31589899)
- liquiritigenin inhibits the reaction [Monocrotaline results in decreased expression of GSR mRNA] (PMID 29908794)
- liquiritigenin inhibits the reaction [Monocrotaline results in decreased expression of GSR protein] (PMID 29908794)
- liquiritigenin inhibits the reaction [Monocrotaline results in increased expression of HMOX1 mRNA] (PMID 29908794)
- liquiritigenin inhibits the reaction [Monocrotaline affects the expression of HSPD1 protein] (PMID 31589899)
- liquiritigenin inhibits the reaction [Monocrotaline results in increased expression of IL6 mRNA] (PMID 31589899)
- liquiritigenin inhibits the reaction [Monocrotaline results in increased expression of MMP9 protein] (PMID 29908794, 31589899)
- liquiritigenin inhibits the reaction [Monocrotaline results in increased activity of MPO protein] (PMID 31589899)
- liquiritigenin inhibits the reaction [Monocrotaline results in decreased expression of NFE2L2 mRNA] (PMID 29908794)
- liquiritigenin inhibits the reaction [Monocrotaline results in increased expression of NOS2 mRNA] (PMID 31589899)
- liquiritigenin inhibits the reaction [Monocrotaline results in decreased expression of NQO1 mRNA] (PMID 29908794)
- liquiritigenin inhibits the reaction [Monocrotaline results in increased expression of RELA protein] (PMID 31589899)
- liquiritigenin inhibits the reaction [Monocrotaline results in increased expression of SQSTM1 protein] (PMID 29908794)
- liquiritigenin inhibits the reaction [Monocrotaline results in increased expression of TLR4 protein] (PMID 31589899)
- liquiritigenin inhibits the reaction [Monocrotaline results in decreased expression of TXN2 mRNA] (PMID 29908794)
- liquiritigenin inhibits the reaction [Monocrotaline results in decreased expression of TXN2 protein] (PMID 29908794)
- liquiritigenin inhibits the reaction [Monocrotaline results in decreased expression of TXNRD2 mRNA] (PMID 29908794)
- liquiritigenin inhibits the reaction [Monocrotaline results in decreased expression of TXNRD2 protein] (PMID 29908794)

Effects on cell and tissue processes:
- liquiritigenin inhibits the reaction [Monocrotaline results in decreased ATP biosynthetic process], in Liver (PMID 31589899)
- liquiritigenin inhibits the reaction [Monocrotaline results in increased bilirubin transport], in Serum (PMID 31589899)
- liquiritigenin inhibits the reaction [Doxorubicin results in decreased cellular metabolic process], in Myocytes, Cardiac, Cell Line (PMID 37217155)
- liquiritigenin inhibits the reaction [Monocrotaline results in increased glutathione metabolic process], in Liver (PMID 29908794)
- liquiritigenin inhibits the reaction [[Monocrotaline results in increased glutathione metabolic process] which results in decreased abundance of Glutathione], in Liver (PMID 29908794)
- liquiritigenin inhibits the reaction [[Monocrotaline results in increased glutathione metabolic process] which results in increased abundance of Glutathione Disulfide], in Liver (PMID 29908794)
- liquiritigenin inhibits the reaction [Monocrotaline results in increased L-aspartate:2-oxoglutarate aminotransferase activity], in Serum (PMID 31589899)
- liquiritigenin inhibits the reaction [Monocrotaline results in increased leukocyte migration involved in immune response], in Hepatocytes (PMID 31589899)
- liquiritigenin inhibits the reaction [Monocrotaline results in increased lipid oxidation], in Liver (PMID 29908794)
- liquiritigenin inhibits the reaction [[Monocrotaline results in increased lipid oxidation] which results in increased abundance of 4-hydroxy-2-nonenal], in Liver (PMID 29908794)
- liquiritigenin inhibits the reaction [[Monocrotaline results in increased lipid oxidation] which results in increased abundance of Malondialdehyde], in Liver (PMID 29908794)
- liquiritigenin inhibits the reaction [Monocrotaline results in decreased mitochondrion organization], in Liver (PMID 31589899)
- liquiritigenin inhibits the reaction [Monocrotaline results in increased necrotic cell death], in Hepatocytes (PMID 31589899)
- liquiritigenin inhibits the reaction [Monocrotaline results in increased negative regulation of protein import into nucleus], in Liver (PMID 29908794)
- liquiritigenin inhibits the reaction [[Monocrotaline results in increased negative regulation of protein import into nucleus] which affects the localization of NFE2L2 protein], in Liver (PMID 29908794)
- liquiritigenin inhibits the reaction [Monocrotaline results in increased negative regulation of superoxide dismutase activity], in Liver (PMID 29908794)
- liquiritigenin inhibits the reaction [pregnenolone sulfate results in increased positive regulation of cation channel activity], in Ganglia, Spinal, Neurons (PMID 25361167)
- liquiritigenin inhibits the reaction [Monocrotaline results in increased positive regulation of cellular extravasation], in Liver, Leukocytes (PMID 29908794)
- liquiritigenin inhibits the reaction [Monocrotaline results in increased positive regulation of necrotic cell death], in Liver, Hepatocytes (PMID 29908794)
- liquiritigenin inhibits the reaction [Monocrotaline results in increased positive regulation of reactive oxygen species biosynthetic process], in Liver (PMID 29908794)
- liquiritigenin inhibits the reaction [Monocrotaline results in increased reactive oxygen species biosynthetic process], in Liver (PMID 31589899)
